[citrate (pro-3S)-lyase] ligase
EC 6.2.1.22
Class: Ligases > Forming carbon-sulfur bonds > Acid-thiol ligases
Systematic name: acetate:holo-[citrate-(pro-3S)-lyase] ligase (AMP-forming)
Also called: citrate lyase ligase; citrate lyase synthetase; acetate: SH-[acyl-carrier-protein] enzyme ligase (AMP); acetate:HS-citrate lyase ligase; acetate:citrate-(pro-3S)-lyase(thiol-form) ligase (AMP-forming); acetate:[citrate-(pro-3S)-lyase](thiol-form) ligase (AMP-forming)

Reaction
  ATP + acetate + holo-[citrate (pro-3S)-lyase] = AMP + diphosphate + acetyl-[citrate (pro-3S)-lyase]

Reactions in KEGG
  ATP + Acetate + Holo-[citrate (pro-3S)-lyase] <=> AMP + Diphosphate + Acetyl-[citrate (pro-3S)-lyase] (R04449)

Substrates
  ATP; acetate; holo-[citrate (pro-3S)-lyase]

Products
  AMP; diphosphate; acetyl-[citrate (pro-3S)-lyase]

Comment
  Both this enzyme and EC 2.3.1.49,deacetyl-[citrate-(pro-3S)-lyase] S-acetyltransferase, acetylate and activate EC 4.1.3.6, citrate (pro-3S)-lyase.

Orthologs
  [citrate (pro-3S)-lyase] ligase (citC, K01910): E. coli citC

History
  EC 6.2.1.22 created 1989

References
  Antranikian G and Gottschalk G. Copurification of citrate lyase and citrate lyase ligase from Rhodopseudomonas gelatinosa and subsequent separation of the two enzymes. Eur J Biochem 126:43-7 (1982) PMID:7128585
  Antranikian G et al. Covalent modification of citrate lyase ligase from Clostridium sphenoides by phosphorylation/dephosphorylation. Eur J Biochem 153:413-20 (1985) PMID:3935436
  Quentmeier A and Antranikian G. Characterization of citrate lyase from Clostridium sporosphaeroides. Arch Microbiol 141:85-90 (1985) PMID:3994485
  Schmellenkamp H and Eggerer H. Mechanism of enzymic acetylation of des-acetyl citrate lyase. Proc Natl Acad Sci U S A 71:1987-91 (1974) PMID:4365579
